Mannobiose (cpd01192) in ModelSEED biochemistry

formula C12H22O11, charge 0, mass 342.0; SMILES OC[C@H]1O[C@H](OC[C@H]2O[C@H](O)[C@@H](O)[C@@H](O)[C@@H]2O)[C@@H](O)[C@@H](O)[C@@H]1O; InChIKey DLRVVLDZNNYCBX-ONPLHCRPSA-N

Synonyms: alpha-D-mannosyl-(1->6)-D-mannose

KEGG C01728, G00521; MetaCyc CPD-7264

Formed in:
- H2O + CPD-7263 <=> Mannobiose + CPD-7265 (rxn17931, EC 3.2.1.152)
- H2O [inside] + ATP [inside] + Mannobiose [outside] => ADP [inside] + Phosphate [inside] + H+ [inside] + Mannobiose [inside] (rxn18560, EC 3.6.3.18)